Category: Schizoaffective Disorder
Organism: Homo sapiens
Source: DisGeNet, disease

Members (32):
ACSL6, AVP, BDNF, C9orf72, CALR, CPLX1, CPLX2, DRD5, GRIA1, GRIN1, HFE, HTR1B, HTR2A, MED15, NEUROG1, NPAS2, NPY, NR3C1, NTRK1, PCDH11Y, PDGFRB, PLA2G4A, PRKCA, PVALB, RBM12, SAT1, SELENBP1, SNAP25, SST, SULT4A1, TCF7L2, TF